A compound

## Properties
* Formula: C19H18O6
* Exact mass: 342.1103
* Mol weight: 342.34

## Classification
* Lipids > PK  Polyketides > PK12 Flavonoids > PK1211 Flavones and Flavonols
* Phytochemical compounds > Flavonoids > Flavonoids > Flavones

This compound is 4',5,6,7-Tetramethoxyflavone.
KEGG compound C14472
Also called: Tetra-O-methylscutellarein

## Cross-references
* CAS: 1168-42-9
* PubChem: 17395472
* LIPIDMAPS: LMPK12111167
* KNApSAcK: C00003841
* NIKKAJI: J145.242H
